ORMDL1 (ORM1-like 1 (S. cerevisiae))
Signalling relations curated in SPIKE. Organism: Homo sapiens.

- Interacts with: TMBIM4 (Y2H) [PMID 17145710]